L-tryptophan biosynthesis in Bacillus cereus (strain AH820)

Class: Amino-acid biosynthesis

Sub-pathway: L-tryptophan from chorismate
Step 2 of 5: Anthranilate phosphoribosyltransferase, gene trpD (BCAH820_1318), UniProt B7JES7, EC 2.4.2.18
  N-(5-phospho-beta-D-ribosyl)anthranilate + diphosphate = 5-phospho-alpha-D-ribose 1-diphosphate + anthranilate [RHEA:11768]
  Cofactors: Mg(2+)
  Function: Catalyzes the transfer of the phosphoribosyl group of 5-phosphorylribose-1-pyrophosphate (PRPP) to anthranilate to yield N-(5'-phosphoribosyl)-anthranilate (PRA).
  Evidence for the pathway: by sequence model
Step 3 of 5: N-(5'-phosphoribosyl)anthranilate isomerase, gene trpF (BCAH820_1320), UniProt B7JES9, EC 5.3.1.24
  N-(5-phospho-beta-D-ribosyl)anthranilate = 1-(2-carboxyphenylamino)-1-deoxy-D-ribulose 5-phosphate [RHEA:21540]
  Evidence for the pathway: by sequence model
Step 4 of 5: Indole-3-glycerol phosphate synthase, gene trpC (BCAH820_1319), UniProt B7JES8, EC 4.1.1.48
  1-(2-carboxyphenylamino)-1-deoxy-D-ribulose 5-phosphate + H(+) = (1S,2R)-1-C-(indol-3-yl)glycerol 3-phosphate + CO2 + H2O [RHEA:23476]
  Evidence for the pathway: by sequence model
Step 5 of 5: Tryptophan synthase alpha chain, gene trpA (BCAH820_1322), UniProt B7JET1, EC 4.2.1.20
  (1S,2R)-1-C-(indol-3-yl)glycerol 3-phosphate + L-serine = D-glyceraldehyde 3-phosphate + L-tryptophan + H2O [RHEA:10532]
  Function: The alpha subunit is responsible for the aldol cleavage of indoleglycerol phosphate to indole and glyceraldehyde 3-phosphate.
  Evidence for the pathway: by sequence model
